BAIAP2: innate immunity interactions
Curated in InnateDB. Organism: Homo sapiens.

APP physically associates with BAIAP2 (physical association). protein array, PMID 21832049